Fatty acid metabolism in Corynebacterium striatum
Subsystem of iCstrKCNa01FB23 (BioModels MODEL2304270005), a genome-scale metabolic model of Corynebacterium striatum. It holds 43 reactions and 15 genes.

- (R)-3-Hydroxytetradecanoyl-[acyl-carrier protein] + 582 H+ -> H2O + Trans-Tetradec-2-enoyl-[acyl-carrier protein] in the cytosol. 3-hydroxyacyl-[acyl-carrier-protein] dehydratase (n-C14:0) (EC 4.2.1.59), no gene assigned.
- Nicotinamide adenine dinucleotide - reduced + Trans-Tetradec-2-enoyl-[acyl-carrier protein] -> Myristoyl-ACP (n-C14:0ACP) + Nicotinamide adenine dinucleotide + H+ in the cytosol. Enoyl-[acyl-carrier-protein] reductase (NADH) (n-C14:0) (EC 2.3.1.-), no gene assigned.
- (S)-3-Hydroxyoctadecanoyl-CoA <-> H2O + Trans-Octadec-2-enoyl-CoA in the cytosol. 3-hydroxyacyl-CoA dehydratase (3-hydroxyoctadecanoyl-CoA) (EC 4.2.1.134), encoded by WP_049146705.
- 2 Acetyl-CoA <-> Acetoacetyl-CoA + Coenzyme A in the cytosol. Acetyl-CoA C-acetyltransferase (EC 2.3.1.9), encoded by WP_086890533 or WP_086890755 or WP_086891914.
- Acetoacetyl-CoA + H+ + Nicotinamide adenine dinucleotide - reduced <-> (S)-3-Hydroxybutanoyl-CoA + Nicotinamide adenine dinucleotide in the cytosol. 3-hydroxyacyl-CoA dehydrogenase (acetoacetyl-CoA) (EC 1.1.1.35), encoded by WP_049146698.
- (S)-3-Hydroxybutanoyl-CoA <-> Crotonoyl-CoA + H2O in the cytosol. 3-hydroxyacyl-CoA dehydratase (3-hydroxybutanoyl-CoA) (EC 4.2.1.55), encoded by WP_049146700 or WP_049146705 or WP_086890687.
- Acetoacetyl-CoA + Coenzyme A -> 2 Acetyl-CoA in the cytosol. 3-ketoacyl-CoA thiolase (EC 2.3.1.9), encoded by WP_086890755.
- Acetyl-CoA + Butanoyl-CoA <-> 3-Oxohexanoyl-CoA + Coenzyme A in the cytosol. Acetyl-CoA C-acyltransferase (butanoyl-CoA) (r) (EC 2.3.1.9), encoded by WP_086890755.
- 3-Oxohexanoyl-CoA + H+ + Nicotinamide adenine dinucleotide - reduced <-> (S)-3-Hydroxyhexanoyl-CoA + Nicotinamide adenine dinucleotide in the cytosol. 3-hydroxyacyl-CoA dehydrogenase (3-oxohexanoyl-CoA) (EC 1.1.1.35), encoded by WP_049146698 or WP_086891915.
- (S)-3-Hydroxyhexanoyl-CoA <-> H2O + Trans-Hex-2-enoyl-CoA in the cytosol. 3-hydroxyacyl-CoA dehydratase (3-hydroxyhexanoyl-CoA) (EC 4.2.1.74), encoded by WP_049146700 or WP_049146705.
- Flavin adenine dinucleotide oxidized + Hexanoyl-CoA (n-C6:0CoA) <-> Flavin adenine dinucleotide reduced + Trans-Hex-2-enoyl-CoA in the cytosol. Acyl-CoA dehydrogenase (hexanoyl-CoA) (EC 1.3.99.3), no gene assigned.
- 3-Oxohexanoyl-CoA + Coenzyme A -> Acetyl-CoA + Butanoyl-CoA in the cytosol. 3-ketoacyl-CoA thiolase (EC 2.3.1.9), encoded by WP_086890755.
- Acetyl-CoA + Hexanoyl-CoA (n-C6:0CoA) <-> 3-Oxooctanoyl-CoA + Coenzyme A in the cytosol. Acetyl-CoA C-acyltransferase (hexanoyl-CoA) (r) (EC 2.3.1.9), encoded by WP_086890755.
- 3-Oxooctanoyl-CoA + H+ + Nicotinamide adenine dinucleotide - reduced <-> (S)-3-Hydroxyoctanoyl-CoA + Nicotinamide adenine dinucleotide in the cytosol. 3-hydroxyacyl-CoA dehydrogenase (3-oxooctanoyl-CoA) (EC 1.1.1.35), encoded by WP_049146698 or WP_086891915.
- (S)-3-Hydroxyoctanoyl-CoA <-> H2O + Trans-Oct-2-enoyl-CoA in the cytosol. 3-hydroxyacyl-CoA dehydratase (3-hydroxyoctanoyl-CoA) (EC 4.2.1.74), encoded by WP_049146700 or WP_049146705.
- Flavin adenine dinucleotide oxidized + Octanoyl-CoA (n-C8:0CoA) <-> Flavin adenine dinucleotide reduced + Trans-Oct-2-enoyl-CoA in the cytosol. Acyl-CoA dehydrogenase (octanoyl-CoA) (EC 1.3.99.3), no gene assigned.
- 3-Oxooctanoyl-CoA + Coenzyme A -> Acetyl-CoA + Hexanoyl-CoA (n-C6:0CoA) in the cytosol. 3-ketoacyl-CoA thiolase (EC 2.3.1.9), encoded by WP_086890755.
- Acetyl-CoA + Octanoyl-CoA (n-C8:0CoA) <-> 3-Oxodecanoyl-CoA + Coenzyme A in the cytosol. Acetyl-CoA C-acyltransferase (octanoyl-CoA) (r) (EC 2.3.1.9), encoded by WP_086890755.
- 3-Oxodecanoyl-CoA + H+ + Nicotinamide adenine dinucleotide - reduced <-> (S)-3-Hydroxydecanoyl-CoA + Nicotinamide adenine dinucleotide in the cytosol. 3-hydroxyacyl-CoA dehydrogenase (3-oxodecanoyl-CoA) (EC 1.1.1.35), encoded by WP_049146698 or WP_086891915.
- (S)-3-Hydroxydecanoyl-CoA <-> Trans-Dec-2-enoyl-CoA + H2O in the cytosol. 3-hydroxyacyl-CoA dehydratase (3-hydroxydecanoyl-CoA) (EC 4.2.1.74), encoded by WP_049146700 or WP_049146705.
- 3-Oxodecanoyl-CoA + Coenzyme A -> Acetyl-CoA + Octanoyl-CoA (n-C8:0CoA) in the cytosol. 3-ketoacyl-CoA thiolase (EC 2.3.1.9), encoded by WP_086890755.
- Acetyl-CoA + Dodecanoyl-CoA (n-C12:0CoA) <-> 3-Oxotetradecanoyl-CoA + Coenzyme A in the cytosol. Acetyl-CoA C-acyltransferase (dodecanoyl-CoA) (r) (EC 2.3.1.9), encoded by WP_086890755.
- 3-Oxotetradecanoyl-CoA + H+ + Nicotinamide adenine dinucleotide - reduced <-> (S)-3-Hydroxytetradecanoyl-CoA + Nicotinamide adenine dinucleotide in the cytosol. 3-hydroxyacyl-CoA dehydrogenase (3-oxotetradecanoyl-CoA) (EC 1.1.1.35), encoded by WP_049146698 or WP_086891915.
- (S)-3-Hydroxytetradecanoyl-CoA <-> H2O + Trans-Tetradec-2-enoyl-CoA in the cytosol. 3-hydroxyacyl-CoA dehydratase (3-hydroxytetradecanoyl-CoA) (EC 4.2.1.74), encoded by WP_049146700 or WP_049146705.
- Flavin adenine dinucleotide oxidized + Tetradecanoyl-CoA (n-C14:0CoA) <-> Flavin adenine dinucleotide reduced + Trans-Tetradec-2-enoyl-CoA in the cytosol. Acyl-CoA dehydrogenase (tetradecanoyl-CoA) (EC 1.3.99.3), no gene assigned.
- (S)-3-Hydroxytetradecanoyl-CoA + Nicotinamide adenine dinucleotide -> 3-Oxotetradecanoyl-CoA + H+ + Nicotinamide adenine dinucleotide - reduced in the cytosol. 3-hydroxyacyl-CoA dehydrogenase (3-oxotetradecanoyl-CoA) (EC 1.1.1.35), no gene assigned.
- 3-Oxotetradecanoyl-CoA + Coenzyme A -> Acetyl-CoA + Dodecanoyl-CoA (n-C12:0CoA) in the cytosol. 3-ketoacyl-CoA thiolase (EC 2.3.1.9), encoded by WP_086890755.
- Acetyl-CoA + Tetradecanoyl-CoA (n-C14:0CoA) <-> 3-Oxohexadecanoyl-CoA + Coenzyme A in the cytosol. Acetyl-CoA C-acyltransferase (tetradecanoyl-CoA) (r) (EC 2.3.1.9), encoded by WP_086890755.
- 3-Oxohexadecanoyl-CoA + H+ + Nicotinamide adenine dinucleotide - reduced <-> (S)-3-Hydroxyhexadecanoyl-CoA + Nicotinamide adenine dinucleotide in the cytosol. 3-hydroxyacyl-CoA dehydrogenase (3-oxohexadecanoyl-CoA) (EC 1.1.1.35), encoded by WP_049146698 or WP_086891915.
- (S)-3-Hydroxyhexadecanoyl-CoA <-> H2O + Trans-Hexadec-2-enoyl-CoA in the cytosol. 3-hydroxyacyl-CoA dehydratase (3-hydroxyhexadecanoyl-CoA) (EC 4.2.1.74), encoded by WP_049146700 or WP_049146705.
- 3-Oxohexadecanoyl-CoA + Coenzyme A -> Acetyl-CoA + Tetradecanoyl-CoA (n-C14:0CoA) in the cytosol. 3-ketoacyl-CoA thiolase (EC 2.3.1.9), encoded by WP_086890755.
- Acetyl-CoA + ATP + Bicarbonate -> ADP + H+ + Malonyl-CoA + Phosphate in the cytosol. Acetyl-CoA carboxylase (EC 6.4.1.2), encoded by WP_086890604 or WP_086891945.
- Acyl carrier protein + Malonyl-CoA + H+ <-> Coenzyme A + Malonyl-[acyl-carrier protein] in the cytosol. Malonyl-CoA-ACP transacylase (EC 2.3.1.86), encoded by WP_086890757.
- Acetyl-ACP + Malonyl-[acyl-carrier protein] -> Acyl carrier protein + Acetoacetyl-ACP + CO2 + 21 H+ in the cytosol. Beta-ketoacyl-ACP synthase (EC 2.3.1.86), no gene assigned.
- Acyl carrier protein + Acetyl-CoA <-> Acetyl-ACP + Coenzyme A in the cytosol. Acetyl-CoA ACP transacylase (EC 2.3.1.86), encoded by WP_086890757.
- Dodecanoyl-CoA (n-C12:0CoA) + Flavin adenine dinucleotide oxidized -> Trans-Dodec-2-enoyl-CoA + Flavin adenine dinucleotide reduced in the cytosol. Acyl-CoA dehydrogenase (dodecanoyl-CoA) (EC 1.3.99.3), no gene assigned.
- (S)-3-Hydroxydodecanoyl-CoA <-> Trans-Dodec-2-enoyl-CoA + H2O in the cytosol. 3-hydroxyacyl-CoA dehydratase (3-hydroxydodecanoyl-CoA) (EC 4.2.1.74), encoded by WP_049146700 or WP_049146705.
- 3-Oxododecanoyl-CoA + Coenzyme A -> Acetyl-CoA + Decanoyl-CoA (n-C10:0CoA) in the cytosol. Acetyl-CoA C-acyltransferase (decanoyl-CoA) (r) (EC 2.3.1.9), encoded by WP_086890755.
- H2O + Palmitoyl-CoA (n-C16:0CoA) -> Coenzyme A + H+ + Hexadecanoate (n-C16:0) in the cytosol. Fatty-acid-CoA thioesterase (hexadecanoate) (EC 3.1.2.22), encoded by WP_086890758.
- ATP + Coenzyme A + Hexadecanoate (n-C16:0) -> AMP + Palmitoyl-CoA (n-C16:0CoA) + Diphosphate in the cytosol. Fatty acid  CoA ligase  hexadecanoate (EC 6.2.1.3), encoded by WP_086890927 or WP_086892149 or WP_086892198.
- 3-Oxododecanoyl-CoA + H+ + Nicotinamide adenine dinucleotide - reduced <-> (S)-3-Hydroxydodecanoyl-CoA + Nicotinamide adenine dinucleotide in the cytosol. 3-hydroxyacyl-CoA dehydrogenase (3-oxododecanoyl-CoA) (EC 1.1.1.35), encoded by WP_049146698 or WP_086891915.
- (S)-3-Hydroxydodecanoyl-CoA + Nicotinamide adenine dinucleotide -> 3-Oxododecanoyl-CoA + H+ + Nicotinamide adenine dinucleotide - reduced in the cytosol. 3-hydroxyacyl-CoA dehydrogenase (3-oxododecanoyl-CoA) (EC 1.1.1.35), no gene assigned.
- 3-Oxododecanoyl-CoA + Coenzyme A -> Acetyl-CoA + Decanoyl-CoA (n-C10:0CoA) in the cytosol. 3-ketoacyl-CoA thiolase (EC 2.3.1.9), encoded by WP_086890755.